The Magainin (Magainin) Family (TC 1.C.16)
==========================================

Transporter Classification Database family. Class 1: Channels/Pores; subclass 1.C: Pore-Forming Toxins (Proteins and Peptides).

Many organisms synthesize proteins (or peptides) which are degraded to relatively small hydrophobic or amphipathic, bioactive peptides. These peptides exhibit antibiotic, fungicidal, virucidal, hemolytic and/or tumoricidal activities by interacting with membranes and forming transmembrane channels that allow the free flow of electrolytes, metabolites and water across the phospholipid bilayers. Most of these peptides appear to function in biological warfare. There are many designations given to these bioactive peptides. They include the magainins, cecropins, melittins, defensins, bacteriocidins, etc. The proteins in each family within this functional superfamily are homologous, but they exhibit little or no significant sequence similarity with members of the other families. Thus, each family may have evolved independently. However, certain common structural features observed between members of distinct families suggest that at least some of these families share a common ancestry. Pore size and subunit stoichiometry of the pore have been determined (Watanabe and Kawano 2016). Cardiolipin prevents membrane-pore formation by magainin and the human cathelicidin LL-37 in phosphatidyl glycerol membranes, and this constitutes a plausible mechanism used by bacteria such as Staphylococcus aureus to act against stress perturbations and, thereby, gain resistance to antimicrobial agents (Rocha-Roa et al. 2021).

Magainins are a group of amphipathic peptides (21-26 amino acyl residues in length) from the skin and intestines of frogs. They form right-handed α-helical structures in membranes and serve bactericidal, fungicidal and virucidal functions. They thereby provide defense against infectious agents. As revealed by their synergistic behavior, they can form homo- or heterooligomeric transmembrane channels. One distant member of the magainin family, 'peptide between glycine and leucine amide' (PGLa) (GMASKAGAIAGKIAKVALKAL-NH2) is not hemolytic but acts on Gram-negative and Gram-positive bacteria as well as fungi and protozoa. PGLa is positively charged, adopts a random coil configuration in water and folds into an amphipathic α-helix when it inserts into the membrane, parallel to the membrane surface at low peptide concentrations but perpendicular to the membrane surface at higher concentrations when it forms a peptide/lipid pore. Pore formation depends on anionic phospholipids. PGLa and magainin2 amide exhibit synergism when forming transmembrane pores. The synergism of magainin 2 amide and PGLa in forming transmembrane pores results from formation of a heterodimer composed of parallel helices with strong membrane permeabilizing activity (Hara et al., 2001; Nishida et al., 2007). While magainin 1 is anion-selective, magainin 2 is cation-selective (Kourie and Shorthouse, 2000).

The antimicrobial peptides magainin 2 and the PGLa (PYLa) precursor (TC# 1.C.16.1.5) show marked synergism. These two peptides form a heterodimer composed of parallel helices with strong membrane permeabilizing activity (Hara et al., 2001). The synergy observed for the two peptides is due to the formation of a parallel heterodimer (Nishida et al., 2007). Magainin disruption of cells is concentration-dependent and a highly stochastic process (Han et al., 2009). Based on NMR and other analyses, Han et al., 2009 concluded that magainin-induced pores in lipid vesicles have a mean diameter of approximately 80 Å.

Model membranes have been used to elucidate how peptides permeabilize membranes. The interaction of F5W-magainin 2 (GIGKWLHSAKKFGKAFVGEIMNS), an equipotent analogue of magainin 2 isolated from the African clawed frog Xenopus laevis was studied with unfixed Bacillus megaterium and Chinese hamster ovary (CHO)-K1 cells by Imura et al. (2008). The influx of fluorescent markers of various sizes into the cytosol revealed that magainin 2 permeabilizes bacterial and mammalian membranes in significantly different ways. The peptide formed pores with a diameter of approximately 2.8 nm (<6.6 nm) in B. megaterium. In contrast, the peptide perturbed the membrane of CHO-K1 cells, permitting the entry of large molecules (diameter, >23 nm) into the cytosol.

Magainin 2 and PGLa bind preferentially to negatively charged membranes and cause their disruption by pore formation. All-atom molecular dynamics simulations starting from tetrameric transmembrane helical bundles of these two peptides, as well as their stoichiometric mixture produced pore structures (Pino-Angeles et al. 2016). The peptides remained mostly helical and adopted tilted orientations. The calculated tilt angles for PGLa were in agreement with solid state NMR experiments. The antiparallel dimer structure in the magainin 2 simulations resembled previously determined NMR and crystal structures. A larger and more ordered pore was seen in the 1:1 heterotetramer with an antiparallel helix arrangement.

Magainin 2 (MAG2) and PGLa, in the skin of the African frog Xenopus laevis, act by permeabilizing bacterial membranes and exhibit synergism. The amphiphilic MAG2 helix lies flat on the membrane surface in some lipid membranes, but with a tilt angle close to 90 degrees (Strandberg et al. 2016). In the presence of an equimolar amount of PGLa, MAG2 becomes tilted at an angle of 120 degrees, and its azimuthal rotation angle changes. Since this interaction was found to occur in a concentration range where the peptides per se do not interact with their own type, it seems that MAG2 forms a stable heterodimer with PGLa. Given that PGLa molecules in the complex are known to be flipped into a fully upright orientation, with a helix tilt close to 180 degrees , they must make up the actual transmembrane pore (Strandberg et al. 2016). Possibly the two negative charges on the C-terminus of the obliquely tilted MAG2 peptides neutralize some of the cationic groups on the upright PGLa helices. This would stabilize the assembly of PGLa into a toroidal pore with an overall reduced charge density, which could explain the mechanism of synergy.

Peptides, indolicidin, aurein 1.2, magainin II, cecropin A and LL-37 all cause a general acceleration of essential lipid transport processes without altering the overall structure of the lipid membranes or creating organized pore-like structures (Nielsen et al. 2021). Rapid scrambling of the lipid composition associated with enhanced lipid transport may trigger lethal signaling processes and enhance ion transport. However, melittin (TC# 1.A.18) and magainin-I at low peptide-to-lipid ratios form different types of pores and use different translocation mechanisms (Volovik and Batishchev 2024).

The generalized transport reaction catalyzed by channel-forming amphipathic peptides is:

Small solutes, electrolytes and water (in) small solutes, electrolytes and water (out)